MNXR111222: dolichyl-phosphate-mannose--protein mannosyltransferase

Reaction: dolichyl phosphate (MNXM1107957) + G13027 (MNXM7893) = [Protein]-L-serine (MNXM728740) + dolichyl beta-D-mannosyl phosphate (MNXM733595)
Not balanced or not checked.
Compounds:
- dolichyl phosphate (MNXM1107957; chebi:16214), C25H45O4P, charge 0, SMILES CC(C)=CCC/C(C)=C/CC/C(C)=C/CC/C(C)=C\CCC(C)CCOP(=O)(O)O
- G13027 (MNXM7893; keggG:G13027)
- [Protein]-L-serine (MNXM728740; keggC:C02189), C4H6N2O3*2, charge 0, SMILES [*]NC(=O)[C@H](CO)NC([*])=O
- dolichyl beta-D-mannosyl phosphate (MNXM733595; chebi:17624), C31H55O9P, charge 0, SMILES CC(C)=CCC/C(C)=C/CC/C(C)=C/CC/C(C)=C\CCC(C)CCOP(=O)(O)O[C@@H]1O[C@H](CO)[C@@H](O)[C@H](O)[C@@H]1O
EC numbers: 2.4.1.109 (dolichyl-phosphate-mannose--protein mannosyltransferase)

The same reaction in each source database:
- KEGG R07620: Dolichyl phosphate D-mannose + [Protein]-L-serine <=> Dolichyl phosphate + G13027
